# 4-alpha-glucanotransferase
KEGG ortholog K22451
Symbol: jgt
EC: 2.4.1.25

## Reactions catalysed
  Starch + Orthophosphate <=> Amylose + D-Glucose 1-phosphate (R02111)
  Amylose + n D-Glucose <=> n Maltose (R05196)

## Pathways
  Starch and sucrose metabolism (map00500)
  Metabolic pathways (map01100)
  Biosynthesis of secondary metabolites (map01110)

## Modules
  Glycogen degradation, glycogen => glucose-6P (M00855)

## Functional classification
  Enzymes > 2. Transferases > 2.4  Glycosyltransferases > 2.4.1  Hexosyltransferases > 2.4.1.25  4-alpha-glucanotransferase

## Cross-references
  COG: COG1449
  GO: 0004134
  CAZy: GH57

## References
  Jeon BS et al. 4-alpha-glucanotransferase from the hyperthermophilic archaeon Thermococcus litoralis--enzyme purification and characterization, and gene cloning, sequencing and expression in Escherichia coli. Eur J Biochem 248:171-8 (1997) PMID:9310375
